SynGO synapse annotation of Slc6a11
Organism: Mus musculus
Type: Gene Ontology causal activity model
Rationale: S6A11_MOUSE was identified in the proteome of the immuno-purified presynaptic active zone from mouse brain. However, see additional literature.. Experimental description: "C57BL/6N mice of both sexes and 12-13 weeks of age were obtained from Charles River (Sulzfeld, Germany) or from in-house breeding." p. 115

Annotated activities:
1. activity of Slc6a11 [cell fractionation, mass spectrometry: PMID 24534009]
   occurs in: synapse (part of brain) [PMID 24534009]

Gene products: Slc6a11